acireductone dioxygenase [iron(II)-requiring]
EC 1.13.11.54
Class: Oxidoreductases > Acting on single donors with incorporation of molecular oxygen (oxygenases) > With incorporation of two atoms of oxygen
Systematic name: 1,2-dihydroxy-5-(methylsulfanyl)pent-1-en-3-one:oxygen oxidoreductase (formate-forming)
Also called: ARD'; 2-hydroxy-3-keto-5-thiomethylpent-1-ene dioxygenase (ambiguous); acireductone dioxygenase (ambiguous); E-2'; E-3 dioxygenase; 1,2-dihydroxy-5-(methylthio)pent-1-en-3-one:oxygen oxidoreductase (formate-forming)

## Reaction
* 1,2-dihydroxy-5-(methylsulfanyl)pent-1-en-3-one + O2 = 4-(methylsulfanyl)-2-oxobutanoate + formate

## Reactions in KEGG
* 1,2-Dihydroxy-5-(methylthio)pent-1-en-3-one + Oxygen <=> 4-Methylthio-2-oxobutanoic acid + Formate (R07364)

## Substrates
* 1,2-dihydroxy-5-(methylsulfanyl)pent-1-en-3-one; O2

## Products
* 4-(methylsulfanyl)-2-oxobutanoate; formate

## Pathways
* Cysteine and methionine metabolism (map00270)
* Metabolic pathways (map01100)

## Comment
* Requires iron(II). If Ni2+ is bound instead of iron(II), the reaction catalysed by EC 1.13.11.53, acireductone dioxygenase (Ni2+-requiring), occurs instead. The enzyme from the bacterium Klebsiella oxytoca (formerly Klebsiella pneumoniae) ATCC strain 8724 is involved in the methionine salvage pathway.

## Orthologs
* 1,2-dihydroxy-3-keto-5-methylthiopentene dioxygenase (mtnD, mtnZ, K08967): human ADI1; budding yeast ADI1; Arabidopsis ARD3, ATARD2, ARD1, ARD4

## History
* EC 1.13.11.54 created 2006

## References
* Wray JW and Abeles RH. A bacterial enzyme that catalyzes formation of carbon monoxide. J Biol Chem 268:21466-9 (1993) PMID:8407993
* Wray JW and Abeles RH. The methionine salvage pathway in Klebsiella pneumoniae and rat liver. Identification and characterization of two novel dioxygenases. J Biol Chem 270:3147-53 (1995) PMID:7852397
* Furfine ES and Abeles RH. Intermediates in the conversion of 5'-S-methylthioadenosine to methionine in Klebsiella pneumoniae. J Biol Chem 263:9598-606 (1988) PMID:2838472
* Dai Y et al. One protein, two enzymes. J Biol Chem 274:1193-5 (1999) PMID:9880484
* Mo H et al. 1H, 13C and 15N NMR assignments for a carbon monoxide generating metalloenzyme from Klebsiella pneumoniae. J Biomol NMR 14:287-8 (1999) PMID:10481280
* Dai Y et al. Mechanistic studies of two dioxygenases in the methionine salvage pathway of Klebsiella pneumoniae. Biochemistry 40:6379-87 (2001) PMID:11371200
* Al-Mjeni F et al. XAS investigation of the structure and function of Ni in acireductone dioxygenase. Biochemistry 41:6761-9 (2002) PMID:12022880
* Pochapsky TC et al. Modeling and experiment yields the structure of acireductone dioxygenase from Klebsiella pneumoniae. Nat Struct Biol 9:966-72 (2002) PMID:12402029
